Organism: Homo sapiens
Source: CollecTRI
Content: signed transcription factor to target gene interactions collected from curated and text-mined resources

Targets with no sign in the literature, counted as activated by default (1):
- TUBB3 (tubulin beta 3 class III): ExTRI; PMID 11687288

Transcription factor: SCRT1 (scratch family transcriptional repressor 1)
